Regulation of cellular response to nutrient: PCTP (STARD2) (Human)
GO-CAM causal activity model. Organism: Homo sapiens.

Steps, upstream to downstream:
1. lipid sensor activity, enabled by PCTP [direct assay: PMID 37173315]
   occurs in: cytosol [PMID 37173315]
   part of: phospholipid transport (part of cellular response to nutrient) [PMID 12055623]
   small-molecule activator (+): phosphatidylcholine(1+) (located in smooth endoplasmic reticulum membrane)
   directly negatively regulates (-) step 2 (PPARD DNA-binding transcription factor activity) [direct assay: PMID 37173315]
2. DNA-binding transcription factor activity, enabled by PPARD [direct assay: PMID 37173315]
   occurs in: nucleus [PMID 37173315]
   part of: cellular response to nutrient levels [PMID 37173315]
Other statements:
- smooth endoplasmic reticulum membrane

Gene products: PCTP, PPARD